Organism: Homo sapiens

Regulation collected from pathway and interaction resources:
Signalling regulators without a cited paper, each acts on [this gene product]: ALDH1A1, ALDH1A2, ALDH1A3 [CellChatDB, CellPhoneDB]
Binding partners, no direction known: NCOA1 [HINT, HPRD; PMID 23975195, 11689423]; NRIP1 [HINT, HPRD; PMID 35914814, 15604093]

Intercellular roles and location: intracellular, transmembrane
SIGNOR pathways: Circadian clock

Target: RORB
Identifier: Q92753
Protein name: Nuclear receptor ROR-beta